Nitrogen Metabolism in Saccharomyces cerevisiae
Subsystem of OptFlux repository model iMH805_775, a genome-scale metabolic model of Saccharomyces cerevisiae. It holds 5 reactions.

reaction | equation | compartment | EC | gene rule | PMID
nitrilase | 2 H2O + Indole-3-acetonitrile ⇌ Indole-3-acetate + Ammonium | cytoplasm | - | - | -
nitrilase | 2 H2O + Indole-3-acetonitrile ⇌ Indole-3-acetate + Ammonium | cytoplasm | - | - | -
nitrilase | 2 H2O + Indole-3-acetonitrile ⇌ Indole-3-acetate + Ammonium | cytoplasm | - | - | -
urea carboxylase | ATP + Bicarbonate + Urea ⇌ ADP + Allophanate + H+ + Phosphate | cytoplasm | 6.3.4.6 | - | -
allophanate hydrolase | Allophanate + 3 H+ + H2O ⇌ 2 CO2 + 2 Ammonium | cytoplasm | 6.3.4.6 | - | -